Reaction: L-Lactate + 2 Ferricytochrome c <-> Pyruvate + 2 Ferrocytochrome c (SABIO-RK)

Saccharomyces cerevisiae: L-lactate dehydrogenase (cytochrome) (EC 1.1.2.3), CYB2 (P00175). Source: Kinetic and Crystallographic Studies on the Active Site Arg289Lys Mutant of Flavocytochrome b2 (Yeast L-Lactate Dehydrogenase) (PMID 10727218).
  L-Lactate + Ferricytochrome c => Pyruvate + Ferrocytochrome c
  values for mutant R289K, pH 7.0, 30.0 °C: Km(Ferricytochrome c) 7.4e-05 M, kcat(Ferricytochrome c) 16.5 s^-1
Saccharomyces cerevisiae: L-lactate dehydrogenase (cytochrome) (EC 1.1.2.3), CYB2 (P00175). Source: Molecular interpretation of inhibition by excess substrate in flavocytochrome b2: a study with wild-type and Y143F mutant enzymes (PMID 9188712).
  L-Lactate + Ferricytochrome c => Pyruvate + Ferrocytochrome c; rate law Michaelis-Menten; recombinant; pH 7, 5 °C; Km(L-Lactate) 0.00024 ± 1e-05 M, concentration(L-Lactate) 0 to 0.025 M, concentration(Ferricytochrome c) 0.00045 M, kcat/Km(L-Lactate) 2.54e+05 ± 2.7e+04 M^-1 s^-1, kcat 61 ± 4 s^-1
  L-Lactate + Ferricytochrome c => Pyruvate + Ferrocytochrome c; rate law Michaelis-Menten; recombinant; pH 7, 5 °C; Km(L-Lactate) 0.00052 ± 4e-05 M, kcat/Km(L-Lactate) 3.3e+04 ± 5000 M^-1 s^-1, kcat 17 ± 1 s^-1, concentration(L-Lactate) 0 to 0.025 M, concentration(Ferricytochrome c) 0.00045 M
  L-Lactate + Ferricytochrome c => Pyruvate + Ferrocytochrome c; rate law Michaelis-Menten; recombinant; pH 7, 5 °C; concentration(L-Lactate) 0.01 M, Km(L-Lactate) 0.045 ± 0.004 M
  Ferricytochrome c + L-Lactate => Ferrocytochrome c + Pyruvate
  L-Lactate + Ferricytochrome c => Ferrocytochrome c + Pyruvate; rate law Michaelis-Menten; recombinant; pH 7, 5 °C; Km(L-Lactate) 0.355 ± 0.028 M, concentration(L-Lactate) 0.01 M
  L-Lactate + Ferricytochrome c => Pyruvate + Ferrocytochrome c
  Ferricytochrome c + L-Lactate => Ferrocytochrome c + Pyruvate; rate law Michaelis-Menten; recombinant; pH 7, 30 °C; concentration(L-Lactate) 0.01 M, Km(L-Lactate) 0.131 ± 0.002 M
  L-Lactate + Ferricytochrome c => Ferrocytochrome c + Pyruvate
  Ferricytochrome c + L-Lactate => Pyruvate + Ferrocytochrome c; rate law Michaelis-Menten; recombinant; pH 7, 30 °C; concentration(L-Lactate) 0.01 M, Km(L-Lactate) 0.0179 ± 0.0001 M
  Ferricytochrome c + L-Lactate => Pyruvate + Ferrocytochrome c
  L-Lactate + Ferricytochrome c => Ferrocytochrome c + Pyruvate; rate law Michaelis-Menten; recombinant; pH 7, 30 °C; kcat/Km(L-Lactate) 2.89e+05 ± 6000 M^-1 s^-1, concentration(Ferricytochrome c) 0.00045 M, concentration(L-Lactate) 0 to 0.025 M, kcat 165 ± 1 s^-1, Km(L-Lactate) 0.00057 ± 1e-05 M
  Ferricytochrome c + L-Lactate => Ferrocytochrome c + Pyruvate; rate law Michaelis-Menten; recombinant; pH 7, 30 °C; Km(L-Lactate) 0.00095 ± 2e-05 M, concentration(Ferricytochrome c) 0.00045 M, kcat/Km(L-Lactate) 4.9e+04 ± 2000 M^-1 s^-1, concentration(L-Lactate) 0 to 0.025 M, kcat 47 ± 1 s^-1
  L-Lactate + Ferricytochrome c => Ferrocytochrome c + Pyruvate; rate law Substrate inhibition; recombinant; pH 7, 5 °C; Ki(L-Lactate) 0.087 ± 0.016 M, concentration(Ferricytochrome c) 0.00045 M, concentration(L-Lactate) 0 to 0.6 M
  L-Lactate + Ferricytochrome c => Pyruvate + Ferrocytochrome c; rate law Substrate inhibition; recombinant; pH 7, 5 °C; Ki(L-Lactate) 0.073 ± 0.003 M, concentration(L-Lactate) 0 to 0.6 M, concentration(Ferricytochrome c) 1e-06 M
  Ferricytochrome c + L-Lactate => Pyruvate + Ferrocytochrome c; rate law Michaelis-Menten; recombinant; pH 7, 30 °C; concentration(Ferricytochrome c) 0.00045 M, kcat 155 ± 15 s^-1, concentration(L-Lactate) 0 to 0.025 M, kcat/Km(L-Lactate) 5.34e+05 ± 1.44e+05 M^-1 s^-1, Km(L-Lactate) 0.00029 ± 5e-05 M
  L-Lactate + Ferricytochrome c => Pyruvate + Ferrocytochrome c; rate law Michaelis-Menten; recombinant; pH 7, 30 °C; kcat/Km(L-Lactate) 9.6e+04 ± 1.3e+04 M^-1 s^-1, Km(L-Lactate) 0.00053 ± 6e-05 M, kcat 51 ± 1 s^-1, concentration(L-Lactate) 0 to 0.025 M, concentration(Ferricytochrome c) 0.00045 M